EC 2.7.7.90: 8-amino-3,8-dideoxy-manno-octulosonate cytidylyltransferase

Reaction catalysed:
- 8-amino-3,8-dideoxy-alpha-D-manno-octulosonate + CTP = CMP-8-amino-3,8-dideoxy-alpha-D-manno-oct-2-ulosonate + diphosphate
Comments:
- The enzyme, characterized from the bacterium Shewanella oneidensis MR-1, acts on the 8-aminated from of 3-deoxy-alpha-D-manno-octulosonate (Kdo). cf. EC 2.7.7.38.
Class: Transferases (EC 2.-.-.-) > Transferring phosphorus-containing groups (EC 2.7.-.-) > Nucleotidyltransferases (EC 2.7.7.-)
Rhea reactions: 8-amino-3,8-dideoxy-alpha-D-manno-octulosonate + CTP = CMP-8-amino-3,8-dideoxy-alpha-D-manno-oct-2-ulosonate + diphosphate (RHEA:49284)
Pathways recorded on its proteins:
- Bacterial outer membrane biogenesis; lipopolysaccharide biosynthesis (19)

Swiss-Prot proteins (19 in 19 organisms):
- Shewanella amazonensis (strain ATCC BAA-1098 / SB2B): kdsB (A1S639)
- Shewanella baltica (strain OS155 / ATCC BAA-1091): kdsB (A3D555)
- Shewanella baltica (strain OS185): kdsB (A6WNW2)
- Shewanella baltica (strain OS195): kdsB (A9L3N6)
- Shewanella baltica (strain OS223): kdsB (B8E9F5)
- Shewanella denitrificans (strain OS217 / ATCC BAA-1090 / DSM 15013): kdsB (Q12MB0)
- Shewanella frigidimarina (strain NCIMB 400): kdsB (Q083F6)
- Shewanella halifaxensis (strain HAW-EB4): kdsB (B0TVJ0)
- Shewanella loihica (strain ATCC BAA-1088 / PV-4): kdsB (A3QE24)
- Shewanella oneidensis (strain ATCC 700550 / JCM 31522 / CIP 106686 / LMG 19005 / NCIMB 14063 / MR-1): kdsB (Q8EEA9)
- Shewanella pealeana (strain ATCC 700345 / ANG-SQ1): kdsB (A8H420)
- Shewanella piezotolerans (strain WP3 / JCM 13877): kdsB (B8CMP6)
- Shewanella putrefaciens (strain CN-32 / ATCC BAA-453): kdsB (A4Y7B5)
- Shewanella sediminis (strain HAW-EB3): kdsB (A8FW10)
- Shewanella sp. (strain ANA-3): kdsB (A0KWG8)
- Shewanella sp. (strain MR-4): kdsB (Q0HJ42)
- Shewanella sp. (strain MR-7): kdsB (Q0HUU0)
- Shewanella sp. (strain W3-18-1): kdsB (A1RJ74)
- Shewanella woodyi (strain ATCC 51908 / MS32): kdsB (B1KDR7)
